RHEA:18121: cysteine-S-conjugate beta-lyase

Enzyme classification: EC 4.4.1.13, cysteine-S-conjugate beta-lyase
Equation: an S-substituted L-cysteine + H2O = a thiol + pyruvate + NH4(+)
Left side:
- an S-substituted L-cysteine [S-substituted L-cysteine zwitterion]: CHEBI:58717; formula C3H6NO2SR, charge 0; SMILES *SC[C@H]([NH3+])C(=O)[O-]
- H2O [water]: CHEBI:15377; formula H2O, charge 0; SMILES O
Right side:
- a thiol [thiol]: CHEBI:29256; formula HSR, charge 0; SMILES *S
- pyruvate: CHEBI:15361; formula C3H3O3, charge -1; SMILES CC(=O)C(=O)[O-]
- NH4(+) [ammonium]: CHEBI:28938; formula H4N, charge 1; SMILES [NH4+]
Reaction SMILES (left to right): *SC[C@H]([NH3+])C(=O)[O-].[H]O[H]>>*S.CC(=O)C(=O)[O-].[H][N+]([H])([H])[H]
Status: approved, chemically balanced.
Gene Ontology function: GO:0047804 cysteine-S-conjugate beta-lyase activity
Cross-references: MetaCyc RXN-6763; KEGG R03528
Comment: Multi-step reaction: RHEA:43024 + RHEA:40667 + RHEA:40671.
General form of 7 reaction(s):
- L,L-cystathionine + H2O = L-homocysteine + pyruvate + NH4(+) (RHEA:13965)
- an S-alkyl-L-cysteine + H2O = an alkyl thiol + pyruvate + NH4(+) (RHEA:22424)
- S-(1-hydroxy-3-methylhexan-3-yl)-L-cysteine + H2O = 3-methyl-3-sulfanylhexan-1-ol + pyruvate + NH4(+) (RHEA:64740)
- S-3-(hexan-1-ol)-L-cysteine + H2O = 3-sulfanyl-1-hexanol + pyruvate + NH4(+) (RHEA:64744)
- S-(4-hydroxy-3-methylbutan-2-yl)-L-cysteine + H2O = 2-methyl-3-sulfanylbutan-1-ol + pyruvate + NH4(+) (RHEA:64748)
- 3-sulfanylpentan-1-ol-L-cysteine + H2O = 3-sulfanyl-1-pentanol + pyruvate + NH4(+) (RHEA:64752)
- S-benzyl-L-cysteine + H2O = benzylthiol + pyruvate + NH4(+) (RHEA:64756)

Enzymes curated in Swiss-Prot (37 proteins, 30 organisms):
- Arabidopsis thaliana (Mouse-ear cress): At3g57050, Cystathionine beta-lyase, chloroplastic (P53780; experimental; PMID:11402193, PMID:8541513)
- Corynebacterium striatum: metC, Cysteine-S-conjugate beta-lyase (Q64HC5; physiological direction left-to-right; experimental; PMID:17191898, PMID:18515361)
- Escherichia coli (strain K12): metC, Cystathionine beta-lyase MetC (P06721; experimental; PMID:7049234); malY, Protein MalY (P23256; experimental; PMID:7665481)
- Homo sapiens (Human): KYAT1, Kynurenine--oxoglutarate transaminase 1 (Q16773; physiological direction left-to-right; experimental; PMID:7883047); KYAT3, Kynurenine--oxoglutarate transaminase 3 (Q6YP21; physiological direction left-to-right; by similarity)
- Mimosa pudica (Sensitive plant): CBL, Cystathionine beta-lyase, chloroplastic (A0A0M3VI47; physiological direction left-to-right; experimental; PMID:31368041); Mimosinase, chloroplastic (U6BYK3; physiological direction left-to-right; experimental; PMID:31368041)
- Mus musculus (Mouse): Kyat3, Kynurenine--oxoglutarate transaminase 3 (Q71RI9; physiological direction left-to-right; experimental; PMID:19029248); Kyat1, Kynurenine--oxoglutarate transaminase 1 (Q8BTY1; physiological direction left-to-right; by similarity)
- Neurospora crassa (strain ATCC 24698 / 74-OR23-1A / CBS 708.71 / DSM 1257 / FGSC 987): met-2, Cystathionine beta-lyase (Q1K8G0; experimental; PMID:14209950)
- Rattus norvegicus (Rat): Kyat1, Kynurenine--oxoglutarate transaminase 1 (Q08415; physiological direction left-to-right; experimental; PMID:8502223); Kyat3, Kynurenine--oxoglutarate transaminase 3 (Q58FK9; physiological direction left-to-right; by similarity)
- Staphylococcus haemolyticus (strain JCSC1435): metC, Cystathionine beta-lyase MetC (Q4L332; experimental; PMID:19035565)
- Thermus thermophilus (strain ATCC 27634 / DSM 579 / HB8): TTHA1620, Cystathionine beta-lyase (Q5SHW0; experimental; PMID:15893507)
- Bacillus subtilis (strain 168): metC, Cystathionine beta-lyase MetC (O31632); patB, Cystathionine beta-lyase PatB (Q08432)
- Bordetella avium: metC, Cystathionine beta-lyase (Q07703; by similarity)
- Bos taurus (Bovine): KYAT3, Kynurenine--oxoglutarate transaminase 3 (Q0P5G4; physiological direction left-to-right; by similarity)
- Corynebacterium glutamicum (Brevibacterium saccharolyticum): metC, Cystathionine beta-lyase (Q93QC6)
- Coxiella burnetii (strain RSA 493 / Nine Mile phase I): metC, Cystathionine beta-lyase (Q83A83; by similarity)
- Danio rerio (Zebrafish) (Brachydanio rerio): kyat3, Kynurenine--oxoglutarate transaminase 3 (Q7T3E5; physiological direction left-to-right; by similarity)
- Dictyostelium discoideum (Social amoeba): ccbl, Kynurenine--oxoglutarate transaminase (Q54KM6)
- Haemophilus influenzae (strain ATCC 51907 / DSM 11121 / KW20 / Rd): metC, Cystathionine beta-lyase (P44527; by similarity)
- Lactococcus lactis subsp. cremoris (Streptococcus cremoris): metC, Cystathionine beta-lyase (P0C2T9)
- Lactococcus lactis subsp. cremoris (strain MG1363): metC, Cystathionine beta-lyase (A2RM21)
- Lactococcus lactis subsp. lactis (strain IL1403) (Streptococcus lactis): metC, Cystathionine beta-lyase (P0A4K2)
- Mycobacterium bovis (strain ATCC BAA-935 / AF2122/97): BQ2027_MB2316, Putative cystathionine beta-lyase (P63503)
- Mycobacterium leprae (strain TN): ML1794, Putative cystathionine beta-lyase (Q9CBM9)
- Mycobacterium tuberculosis (strain ATCC 25618 / H37Rv): Rv2294, Putative cystathionine beta-lyase (P9WQ83)
- Mycobacterium tuberculosis (strain CDC 1551 / Oshkosh): MT2351, Putative cystathionine beta-lyase (P9WQ82)
- Papiliotrema laurentii (Cryptococcus laurentii): Cystathionine beta lyase (P85217)
- Rhizobium johnstonii (strain DSM 114642 / LMG 32736 / 3841) (Rhizobium leguminosarum bv. viciae): metC, Putative cystathionine beta-lyase (Q52811; by similarity)
- Saccharomyces cerevisiae (strain ATCC 204508 / S288c) (Baker's yeast): IRC7, Putative cystathionine beta-lyase (P43623); STR3, Cystathionine beta-lyase (P53101)
- Salmonella typhimurium (strain LT2 / SGSC1412 / ATCC 700720): metC, Cystathionine beta-lyase (P18949; by similarity)
- Schizosaccharomyces pombe (strain 972 / ATCC 24843) (Fission yeast): cbl1, Cystathionine beta-lyase (O94350; by similarity)

Literature: PMID:20306345, PMID:721818
